Biosynthesis of cyclofaulknamycin in Streptomyces albidoflavus

Organism: Streptomyces albidoflavus (NCBI taxon 1886)
Biosynthetic class: PKS
Locus: CP004370.1, positions 1139018-1186162. Evidence linking the locus to the compound: Knock-out studies
Annotation: completeness unknown, quality questionable.

Compounds
- cyclofaulknamycin: SMILES CC(C)C[C@H]1NC(=O)[C@H]([C@H](O)C2=CC=CC=C2)NC(=O)[C@@H]([C@@H](C)O)NC(=O)[C@H]([C@@H](C)O)NC(=O)[C@@H]([C@@H]2CCN=C(N)N2)NC(=O)[C@H](C(C)C)NC1=O; database ids npatlas:NPA033315

Genes, in cluster order
- XNR_0968 (AGI87367.1): DeoR-family transcriptional regulator
- XNR_0969 (AGI87368.1): Substrate binding protein. predicted role: biosynthetic, additional
- XNR_0970 (AGI87369.1): Integral membrane sugar transporter. predicted role: transport
- XNR_0971 (AGI87370.1): Sugar ABC transporter permease. predicted role: transport
- XNR_0972 (AGI87371.1): Zinc-binding dehydrogenase. predicted role: biosynthetic, additional; domains ADH_N, ADH_zinc_N
- XNR_0973 (AGI87372.1): Integral membrane protein
- XNR_0974 (AGI87373.1): Methyltransferase FkbM
- XNR_0975 (AGI87374.1): Glycosyl transferase. predicted role: biosynthetic, additional; domains Glycos_transf_1
- XNR_0976 (AGI87375.1): Two-component system response regulator. predicted role: regulatory
- XNR_0977 (AGI87376.1): Two-component system sensorhistidine kinase. predicted role: regulatory
- XNR_0978 (AGI87377.1): ABC transporter ATP-binding protein. predicted role: transport
- XNR_0979 (AGI87378.1): ABC-type antimicrobial peptide transport system,permease component
- XNR_0980 (AGI87379.1): Two-component system response regulator. predicted role: regulatory
- XNR_0981 (AGI87380.1): Two-component system sensorhistidine kinase. predicted role: regulatory
- XNR_0982 (AGI87381.1): Alpha/beta hydrolase MppKBeta-lactamase. predicted role: biosynthetic, additional; EC 3.5.2.6
- XNR_0983 (AGI87382.1): Peptide synthase. predicted role: biosynthetic; domain order AMP-binding - PCP - Condensation_LCL - AMP-binding - PCP - Epimerization - TIGR01720 - Condensation_DCL - AMP-binding - PCP
- XNR_0984 (AGI87383.1): MbtH-like protein. predicted role: biosynthetic, additional
- XNR_0985 (AGI87384.1): Peptide synthase. predicted role: biosynthetic; domain order Condensation_LCL - AMP-binding - PCP - Epimerization - TIGR01720 - Condensation_DCL - AMP-binding - PCP - Condensation_LCL - AMP-binding - PCP - Epimerization - TIGR01720
- XNR_0986 (AGI87385.1): oxygenase (secreted protein). predicted role: biosynthetic, additional; domain order TauD
- XNR_0987 (AGI87386.1): Permeases of the major facilitator superfamily. predicted role: transport
- XNR_0988 (AGI87387.1): cytochrome P450 hydroxylase. predicted role: biosynthetic, additional; domains p450
- XNR_0989 (AGI87388.1): regulatory protein
- XNR_0990 (AGI87389.1): putative thioesterase involved in non-ribosomalpeptide biosynthesis. predicted role: biosynthetic, additional; domain order Thioesterase
- XNR_0991 (AGI87390.1): Succinoglycan biosynthesis protein

References: PMID 34442689, doi:10.3390/microorganisms9081609